Reaction: Pail hs 18 0 18 0 (MNXM147537) + ATP (MNXM3) = Pail4p hs 18 0 18 0 (MNXM147570) + ADP (MNXM40333)
Not balanced or not checked.
Compounds:
- Pail hs 18 0 18 0 (MNXM147537; biggM:pail_hs_18_0_18_0)
- ATP (MNXM3; chebi:30616), C10H12N5O13P3, charge -4, SMILES NC1=NC=NC2=C1N=CN2[C@@H]1O[C@H](COP(=O)([O-])OP(=O)([O-])OP(=O)([O-])[O-])[C@@H](O)[C@H]1O
- Pail4p hs 18 0 18 0 (MNXM147570; biggM:pail4p_hs_18_0_18_0)
- ADP (MNXM40333; chebi:456216), C10H12N5O10P2, charge -3, SMILES NC1=NC=NC2=C1N=CN2[C@@H]1O[C@H](COP(=O)([O-])OP(=O)([O-])[O-])[C@@H](O)[C@H]1O

The same reaction in each source database:
- BiGG: ADP C10H12N5O10P2 + H+ + Pail4p hs 18 0 18 0[c] = ATP C10H12N5O13P3 + Pail hs 18 0 18 0[c]

Names: PIK4 18 0 18 0

Source identifiers: BiGG PIK4_18_0_18_0
MetaNetX MNXR102831
